Pathway figure: NF‐KB signaling pathway and NLRP3 inflammasome in AS
Paper: Airway stenosis: classification, pathogenesis, and clinical management. Pengwei Zhao, et al. MedComm (2020). 2025 Feb;6(2). PMC11769711, F3
Candidate Homo sapiens genes, from OCR of the figure and alias matching: RELA, MYD88, TRAF6, NLRP3, HDAC2, GATA6

Caption: NF‐κB signaling pathway and NLRP3 inflammasome in AS. The activation of inflammasome requires two signals. The first signal is that ammonia and mtDNA bind to TLRs, thereby activating NF‐κB signaling and promoting the transcrition of NLRP3, pro‐IL‐1β, and pro‐IL‐18. Another signal is that NLRP3 is directly activated by PAMPs and DAMPs, and then converts procaspase‐1 recruited by ASC into caspase‐1, which catalyzes the conversion of pro‐IL‐1 β and pro‐IL‐18 into their mature products IL‐1 β and IL‐18
